nicotine degradation II (pyrrolidine pathway)

Organisms with evidence: Pseudomonas putida S16, Pseudomonas sp. HZN6, Brucella rhizosphaerae SJY1, Pseudomonas putida KT2440, Alcaligenes faecalis, Cupriavidus necator, Picosynechococcus sp. PCC 7002, Mycobacterium tuberculosis H37Rv, Paenarthrobacter nicotinovorans, Escherichia coli str. K-12 substr. MG1655
Source: MetaCyc
The source copy stores no step order; order and directions below are inferred from shared metabolites.

Reaction steps:
1. (S)-nicotine + an oxidized unknown electron carrier => N-methylmyosmine + a reduced unknown electron carrier (EC 1.3.99.-; RXN-13076)
   enzyme: nicotine dehydrogenase [Pseudomonas putida], encoded by nicA2 (PPS_4081); cofactors: FAD
   enzyme: nicotine dehydrogenase [Pseudomonas putida], encoded by nicA1 (PPS_0381); cofactors: FMN; activated by Co2+, Ca2+; inhibited by Ag+, Cu2+, Hg2+
2. N-methylmyosmine + H2O => pseudooxynicotine (RXN-13077; spontaneous)
3. pseudooxynicotine + oxygen + H2O => 4-oxo-4-(pyridin-3-yl)butanal + methylamine + hydrogen peroxide (EC 1.4.3.24; RXN-13088)
   enzyme: pseudooxynicotine oxidase [Pseudomonas putida], encoded by nicA1 (PPS_0381); cofactors: FMN; activated by Ca2+, Co2+; inhibited by Cu2+, Hg2+, Ag+
   enzyme: pesudooxynicotine oxidase, gene not recorded (protein pesudooxynicotine oxidase monomer); cofactors: FAD; inhibited by Co2+, Ag+, Hg2+, Cu2+
   enzyme: pesudooxynicotine oxidase [Pseudomonas sp. HZN6], encoded by pao
4. 4-oxo-4-(pyridin-3-yl)butanal + H2O + NADP+ => 4-oxo-4-(3-pyridyl)-butanoate + NADPH + 2 H+ (EC 1.2.1.83; RXN-13089)
   enzyme: 3-succinoylsemialdehyde-pyridine dehydrogenase, gene not recorded (protein 3-succinoylsemialdehyde-pyridine dehydrogenase monomer)
   enzyme: 3-succinoylsemialdehyde-pyridine dehydrogenase [Pseudomonas putida], encoded by nicA1 (PPS_0381); cofactors: FMN; activated by Co2+, Ca2+; inhibited by Hg2+, Ag+, Cu2+
   enzyme: 3-succinoylsemialdehyde-pyridine dehydrogenase [Pseudomonas sp. HZN6], encoded by sap
5. 4-oxo-4-(3-pyridyl)-butanoate + H2O + an oxidized unknown electron carrier => 6-hydroxy-3-succinoyl-pyridine + a reduced unknown electron carrier (EC 1.5.99.-; RXN-13082)
   enzyme: 3-succinoylpyridine monooxygenase [Pseudomonas putida], encoded by spmC (F8G0N8) + spmA (F8G0N9); cofactors: cytidylyl molybdenum cofactor
   enzyme: 3-succinoylpyridine monooxygenase [Pseudomonas putida], encoded by spmB
6. 6-hydroxy-3-succinoyl-pyridine + 2 NADH + oxygen + 2 H+ => 2,5-dihydroxypyridine + succinate semialdehyde + 2 NAD+ + H2O (EC 1.14.13.163; RXN-13081)
   enzyme: 6-hydroxy-3-succinoyl-pyridine hydroxylase [Pseudomonas putida], encoded by hspB (PPS_4061); cofactors: FAD; inhibited by Zn2+, Cu2+
   enzyme: 6-hydroxy-3-succinoylpyridine hydroxylase [Pseudomonas putida], encoded by hspA (PPS_0380)
   enzyme: 6-hydroxy-3-succinoyl-pyridine hydroxylase [Brucella rhizosphaerae SJY1], encoded by vppD (A0A075XAG5); cofactors: FAD; inhibited by Cu2+, Zn2+, Cd2+
7. 2,5-dihydroxypyridine + oxygen => H+ + N-formylmaleamate (EC 1.13.11.9; 1.13.11.9-RXN)
   enzyme: 2,5-dihydroxypyridine dioxygenase [Pseudomonas putida], encoded by nicX (PP_3945); cofactors: Fe2+
   enzyme: 2,5-dihydroxypyridine dioxygenase, gene not recorded (protein 2,5-dihydroxypyridine oxygenase subunit); activated by Fe2+; inhibited by N-ethylmaleimide, p-chloromercuribenzoate, cyanate, 2,2'-dipyridyl, hydrogen peroxide, o-phenanthroline, EDTA
   enzyme: 2,5-dihydroxypyridine 5,6-dioxygenase [Alcaligenes faecalis], encoded by picD (A0A1X9WE54); cofactors: Fe2+
   enzyme: 2,5-dihydroxypyridine dioxygenase [Pseudomonas putida], encoded by nicX (F8G0M1); activated by Fe2+
   enzyme: 2,5-dihydroxypyridine dioxygenase [Brucella rhizosphaerae SJY1], encoded by vppE (A0A075XFI4); cofactors: Fe2+
8. N-formylmaleamate + H2O => H+ + maleamate + formate (EC 3.5.1.106; RXN-11318)
   enzyme: N-formylmaleamate deformylase [Pseudomonas putida], encoded by nicD (PP_3943), nicD (F8G0M2)
   enzyme: N-formylmaleamate deformylase [Brucella rhizosphaerae SJY1], encoded by vppF (A0A075XAI2)
   enzyme: N-formylmaleamate deformylase [Alcaligenes faecalis], encoded by picE (A0A1X9WE55)
9. maleamate + H2O => maleate + ammonium (EC 3.5.1.107; RXN-646)
   enzyme: maleamate amidohydrolase [Brucella rhizosphaerae SJY1], encoded by vppG (A0A075X9G2)
   enzyme: maleamate amidohydrolase [Pseudomonas putida], encoded by nicF (F8G0M0), nicF (PP_3941)
   enzyme: maleamate amidohydrolase [Alcaligenes faecalis], encoded by picF (A0A1X9WE57)
10. maleate <=> fumarate (EC 5.2.1.1; MALEATE-ISOMERASE-RXN)
   enzyme: maleate isomerase [Brucella rhizosphaerae SJY1], encoded by vppH (A0A075X8S7)
   enzyme: maleate isomerase [Pseudomonas putida], encoded by maiA (F8G0M3)
   enzyme: maleate cis-trans isomerase [Pseudomonas putida], encoded by nicE (PP_3942)
   enzyme: maleate isomerase [Alcaligenes faecalis], encoded by picG (O24766)
   enzyme: maleate cis-trans isomerase, encoded by maiA (C3K9X5); inhibited by deoxycholate, bromoacetate
11. succinate semialdehyde + NADP+ + H2O => succinate + NADPH + 2 H+ (EC 1.2.1.79; SUCCSEMIALDDEHYDROG-RXN)
   enzyme: succinate semialdehyde dehydrogenase [Cupriavidus necator], encoded by gabD (Q9RBF6)
   enzyme: succinate-semialdehyde dehydrogenase [Synechococcus sp. PCC 7002], encoded by SYNPCC7002_A2771 (B1XMM6)
   enzyme: succinate-semialdehyde dehydrogenase [Mycobacterium tuberculosis], encoded by gabD1 (Rv0234c); activated by Mg2+ (allosteric)
   enzyme: succinate-semialdehyde dehydrogenase (NADP+) [Arthrobacter nicotinovorans], encoded by sad (ORF39)
   enzyme: succinate semialdehyde dehydrogenase (NADP+) [Escherichia coli], encoded by gabD (b2661); inhibited by 3-methylbenzaldehyde (competitive); located in cytosol
   follows step 6

Genes (27): nicA2, nicA1, pao, sap, spmC, spmA, spmB, hspB, hspA, vppD, nicX, picD, vppE, nicD, vppF, picE, vppG, nicF, picF, vppH, maiA, nicE, picG, gabD, SYNPCC7002_A2771, gabD1, sad

Identifier: PWY-6993
Pathway class: Nicotine Degradation
Expected taxonomic range: Bacteria
